Ferrocytochrome cL
KEGG compound C18234
Also called: Reduced cytochrome cL

Reactions
  Methanol + 2 Ferricytochrome cL <=> Formaldehyde + 2 Ferrocytochrome cL + 2 H+ (R01146, EC 1.1.2.10, 1.1.2.7)
  Ethanol + 2 Ferricytochrome cL <=> Acetaldehyde + 2 Ferrocytochrome cL + 2 H+ (R09127, EC 1.1.2.7)
  2-Chloroethanol + 2 Ferricytochrome cL <=> Chloroacetaldehyde + 2 Ferrocytochrome cL + 2 H+ (R09128, EC 1.1.2.7)
  Primary alcohol + 2 Ferricytochrome cL <=> Aldehyde + 2 Ferrocytochrome cL + 2 H+ (R10713, EC 1.1.2.7)

Comment
  Generic compound in reaction hierarchy
  reduced form of Cytochrome c-L

Cross-references
  PubChem: 103061416
  ChEBI: 81597
